TBK1 (Homo sapiens): relations recorded in PhosphoSitePlus

TBK1 changes the state of IRF3 [PMID 9463386, 9566918, 10893229, 10920266, 12429724, 12524442 and 86 more]; IRF7 [PMID 9463386, 10893229, 12692549, 14703513, 16914100, 17526488 and 3 more]; STAT6 [PMID 22000020].
TBK1 controls phosphorylation of AKT1 [PMID 8978681, 9228007, 9445477, 9690513, 9722592, 10377409 and 1344 more]; ASB8 [PMID 32298923]; CTNNB1 [PMID 16476742, 17287208, 18220336, 18578522, 19276368, 19413330 and 64 more]; DDAH2 [PMID 33850055]; E2F1 [PMID 8087847, 20616879, 26724859, 27175585, 27903963]; ESR1 [PMID 12374744, 15193262, 15604293, 16452229, 16741565, 17068199 and 10 more]; GABARAPL2 [PMID 31709703]; HDAC3 [PMID 15805470, 18452278, 19276368, 19690332, 20071362, 21712546 and 14 more]; HTT [PMID 19710014, 20064390, 21623356, 23297360, 24334607, 24505464 and 11 more]; IRF3 [PMID 9463386, 9566918, 10920266, 12429724, 12524442, 14703513 and 82 more]; IRF5 [PMID 22412986]; IRF7 [PMID 10893229, 16914100, 19893624, 25225665]; LMO7 [PMID 33767426]; MAP1LC3C [PMID 31709703]; MAPT [PMID 7706316, 9108484, 9614189, 9771888, 9832145, 10090741 and 67 more]; MAVS [PMID 25636800, 31461653]; METTL3 [PMID 35172162]; MTOR [PMID 21576368, 33411856]; OPTN [PMID 18212344, 19581576, 19651622, 19664994, 20166139, 21617041 and 20 more]; PBXIP1 [PMID 17081983, 18669648, 20363803, 22617229, 24275569, 24488098 and 1 more]; PEBP1 [PMID 27753621]; PELI1 [PMID 19264966, 21204785, 23312004, 24719451, 27251275]; PRPS1 [PMID 34343500]; PRPS2 [PMID 34343500]; RELA [PMID 10521409, 11259436, 11359840, 12368228, 12419817, 12759443 and 169 more].
TBK1 controls phosphorylation of RPS6KB1 [PMID 7489717, 7545671, 9218810, 9271440, 9722592, 11145615 and 92 more]; RPTOR [PMID 18669648, 18691976, 18722121, 19276368, 19369195, 19413330 and 38 more]; SIKE1 [PMID 23649622, 23911959, 24719451, 25159151, 27251275]; SMCR8 [PMID 27103069]; SQSTM1 [PMID 17287340, 18669648, 19413330, 19415658, 19664995, 21413766 and 32 more]; STAT2 [PMID 32759968, 37036972]; STAT6 [PMID 22000020]; STING1 [PMID 18818105, 22579474, 24119841, 25636800, 26118643, 31527250 and 21 more]; STX17 [PMID 30827897]; TICAM1 [PMID 25636800]; TNIP1 [PMID 36574265]; TRIM56 [PMID 18691976, 20071362, 21983960, 23186163, 23312004, 24275569 and 7 more]; TRIP12 [PMID 15302935, 18220336, 18452278, 18669648, 18707149, 19276368 and 37 more]; XIAP [PMID 22072751, 24275569].
TBK1 has its phosphorylation controlled by DYRK2 [PMID 26407194]; FGR [PMID 20090780, 28618271, 37989995]; GSK3B [PMID 11839743, 18356163, 19369195, 21145761, 22322096, 22851696 and 54 more]; HCK [PMID 20090780, 28618271, 37989995]; LCK [PMID 20090780, 28618271, 37989995]; PRKCQ [PMID 18691976, 19369195, 20071362, 21145761, 22617229, 23186163 and 6 more].